MNXR166165: heme oxygenase (biliverdin-producing)

Reaction: 3 reduced [NADPH--hemoprotein reductase] + heme b + 3 O2 = 3 oxidized [NADPH--hemoprotein reductase] + Fe(2+) + biliverdin IXalpha + CO + 3 H2O
Not balanced or not checked.
EC numbers: 1.14.14.18 (heme oxygenase (biliverdin-producing))

The same reaction in each source database:
- Rhea 21764: heme b + 3 reduced [NADPH--hemoprotein reductase] + 3 O2 = biliverdin IXalpha + CO + Fe(2+) + 3 oxidized [NADPH--hemoprotein reductase] + 3 H2O + H(+)
